MNXR158508: Very-Long-Chain 3-Oxoacyl Coenzyme A Synthase

Reaction: malonyl-CoA (MNXM1106093) + H(+) (MNXM1) + (9Z)-eicosenoyl-CoA (MNXM744567) = CO2 (MNXM13) + CoA (MNXM727276) + 3-oxo-(11Z)-docosenoyl-CoA (MNXM744546)
Mass and charge balanced.

The same reaction in each source database:
- BiGG HMR_2353 (Very-Long-Chain 3-Oxoacyl Coenzyme A Synthase): CO2 CO2 + Coenzyme A + 3-Oxo-11Cis-Docosenoyl Coenzyme A = H+ + Malonyl CoA C24H33N7O19P3S + 9Z-Eicosenoyl Coenzyme A
- VMH HMR_2353: h + Malonyl-CoA + 9Z-Eicosenoyl Coenzyme A => Carbon dioxide + Coenzyme A + 3-Oxo-11Cis-Docosenoyl Coenzyme A
